Possible Homo sapiens genes, matched automatically to the figure's text: PIK3CA, MTOR, BRAF, EGFR, STAT3

Caption: The HER2 pathway in tumorigenesis. Ligand binding to the extracellular domain of human epidermal growth factor receptor (HER2) stabilizes the dimerization between HER2 and another member of EGFR family receptors (EGFR, HER2, HER3, and HER4). By transphosphorylation of tyrosine residues within the cytoplasmic domains, the active homodimers or heterodimers thereafter stimulate several signaling cascades, such as the PI3K/AKT, the RAS/MAPK, and JAK/STAT pathways. These downstream pathways result in the transcription of genes driving tumor cell proliferation, migration, invasion, and survival.
Paper: Beyond RAS and BRAF: HER2, a New Actionable Oncotarget in Advanced Colorectal Cancer. Chiara Guarini, et al. Int J Mol Sci. 2021 Jul;22(13):6813. PMC8268006, F1
Pathway figure: Beyond RAS and BRAF: HER2, a New Actionable Oncotarget in Advanced Colorectal Cancer
